daltroban
organism not stated, Comparative Toxicogenomics Database, MeSH C051762

Interactions in context:
- daltroban binds to and results in decreased activity of TBXA2R protein (PMID 9218700)
